Organism: Homo sapiens
Source: UniProt tissue, tissue

Members (108):
- ABO, AGR2, AKR1A1, ALDH1A3, ALDH3B2, AP2A1, APOL2, APOL3, ARFGAP3, ATP2A3, BCL2L2, BIVM, BPIFA4P, C1D, C1GALT1C1, CBLB, CCDC69, CCL28, CHST9, COL21A1, CRISP3, CRTC1, CXCL13, DDX39A, DEFB103B, DMBT1, DNASE2B, DSG4, EGF, EHF, ELF5, EPSTI1, ERBB4, FCMR, FCRL3, FLG, FLG2, FNIP1, FNIP2, FOXQ1, FUT3, FUT6, GATM, GLYATL2, GOLGA3, GRHL2, HAMP, HR, IL18RAP, ITGA6
- ITLN1, KLK13, KLK8, LCN2, LMAN1L, LPO, LRP1B, LRRC26, LRRC3, MAML2, MAPK8IP2, MEX3A, MEX3C, MOB1A, MOB1B, NDRG2, NRG1, P3H2, PI15, PLAAT2, PPIAL4A, PROKR1, PROKR2, PROM2, PRSS8, RAB6C, RILP, RTN4RL1, RTP3, RXFP3, RXFP4, SCAF1, SCGB1D1, SCGB1D2, SCGB2A1, SIGLEC16, SLC16A11, SLC22A3, SLC39A8, SLC4A11, SLC52A2, SLC6A14, SLC7A3, SMARCD3, SPDEF, SPDYA, SPRED2, SPTBN5, STK33, SVIL
- TESC, TMPRSS2, TMPRSS7, TNIP3, TP53, TRAF4, TRPV6, WFDC12

Category: Salivary gland